Secondary metabolite biosynthesis in Penicillium herquei

Class: Secondary metabolite biosynthesis

Member: Non-reducing polyketide synthase phnA, gene phnA, UniProt A0A142C799, EC 2.3.1.-
  6 malonyl-CoA + acetyl-CoA + 5 H(+) => 3,6,7,9-tetrahydroxy-3-methyl-2,3-dihydro-1H-naphtho[2,1-b]pyran-1-one + 6 CO2 + 7 CoA + H2O [RHEA:12060] PMID:26978228, PMID:28240554
  Evidence for the pathway: experimental (PMID:26978228, PMID:28240554)
Member: FAD-dependent monooxygenase phnB, gene phnB, UniProt A0A142C7A0, EC 1.-.-.-
  3,6,7,9-tetrahydroxy-3-methyl-2,3-dihydro-1H-naphtho[2,1-b]pyran-1-one + NADPH + O2 + H(+) => 2,3,4,7,9-pentahydroxy-6-methyl-1H-phenalen-1-one + NADP(+) + 2 H2O [RHEA:13461] PMID:26978228, PMID:28240554
  Cofactors: FAD
  Function: FAD-dependent monooxygenase; part of the gene cluster that mediates the biosynthesis of phenalenones such as herqueinone, compounds that have been reported to treat tumors, bacterial infections and/or mycoses, and rheumatic diseases (PubMed:26978228). The non-reducing polyketide synthase phnA synthesizes the heptaketide backbone and cyclizes it into the angular, hemiketal-containing naphtho-gamma-pyrone prephenalenone. The product template (PT) domain of phnA catalyzes only the C4-C9 aldol condensation, which is unprecedented among known PT domains (PubMed:26978228, PubMed:28240554). The transformation of prephenalenone to phenalenones requires an FAD-dependent monooxygenase phnB, which catalyzes the C2 aromatic hydroxylation of prephenalenone and ring opening of the gamma-pyrone ring simultaneously (PubMed:26978228, PubMed:28240554). Subsequent intramolecular deprotonation of C3 phenolic oxygen accelerates phenalenone ring closure to yield the tricyclic phenalenone core with a C2 hydroxylation (PubMed:26978228, PubMed:28240554). The prenyltransferase phnF further catalyzes reverse C-prenylation of phenalenone by direct electrophilic substitution at C6, or possibly via first a forward O-prenylation of a neighboring phenol in phenalenone, followed by a Claisen rearrangement (PubMed:28240554). The hydroalkoxylation enzyme phnH catalyzes the 5-exo-trig cyclization via acid catalysis after the spontaneous deprotonation of 7-OH, which leads to the formation of the dihydrobenzofuran atrovenetin (PubMed:28240554). Atrovenetin is further converted to deoxyherqueinone by the O-methyltransferase phnC which can methylate C2-OH to stabilize the northern portion of the phenalenone core (PubMed:28240554). Finally, the oxidoreductase phnG converts deoxyherqueinone to herqueinone via C6 hydroxylation (PubMed:28240554).
  Evidence for the pathway: experimental (PMID:26978228, PMID:28240554)
Member: O-methyltransferase phnC, gene phnC, UniProt A0A142C7A1, EC 2.1.1.-
  (2'R)-atrovenetin + S-adenosyl-L-methionine => deoxyherqueinone + S-adenosyl-L-homocysteine + H(+) [RHEA:62664] PMID:28240554
  Evidence for the pathway: experimental (PMID:28240554)
Member: Dehydratase phnD, gene phnD, UniProt A0A142C7A2, EC 1.-.-.-
  Function: Dehydratase; part of the gene cluster that mediates the biosynthesis of phenalenones such as herqueinone, compounds that have been reported to treat tumors, bacterial infections and/or mycoses, and rheumatic diseases (PubMed:26978228). The non-reducing polyketide synthase phnA synthesizes the heptaketide backbone and cyclizes it into the angular, hemiketal-containing naphtho-gamma-pyrone prephenalenone. The product template (PT) domain of phnA catalyzes only the C4-C9 aldol condensation, which is unprecedented among known PT domains (PubMed:26978228, PubMed:28240554). The transformation of prephenalenone to phenalenones requires an FAD-dependent monooxygenase phnB, which catalyzes the C2 aromatic hydroxylation of prephenalenone and ring opening of the gamma-pyrone ring simultaneously (PubMed:26978228, PubMed:28240554). Subsequent intramolecular deprotonation of C3 phenolic oxygen accelerates phenalenone ring closure to yield the tricyclic phenalenone core with a C2 hydroxylation (PubMed:26978228, PubMed:28240554). The prenyltransferase phnF further catalyzes reverse C-prenylation of phenalenone by direct electrophilic substitution at C6, or possibly via first a forward O-prenylation of a neighboring phenol in phenalenone, followed by a Claisen rearrangement (PubMed:28240554). The hydroalkoxylation enzyme phnH catalyzes the 5-exo-trig cyclization via acid catalysis after the spontaneous deprotonation of 7-OH, which leads to the formation of the dihydrobenzofuran atrovenetin (PubMed:28240554). Atrovenetin is further converted to deoxyherqueinone by the O-methyltransferase phnC which can methylate C2-OH to stabilize the northern portion of the phenalenone core (PubMed:28240554). Finally, the oxidoreductase phnG converts deoxyherqueinone to herqueinone via C6 hydroxylation (PubMed:28240554).
  Evidence for the pathway: curator inference (PMID:26978228)
Member: Prenyltransferase phnF, gene phnF, UniProt A0A142C7A4, EC 2.5.1.-
  2,3,4,7,9-pentahydroxy-6-methyl-1H-phenalen-1-one + dimethylallyl diphosphate => 2,4,7,9-tetrahydroxy-6-methyl-8-(2-methylbut-3-en-2-yl)-1-oxo-1H-phenalen-3-ol + diphosphate [RHEA:62656] PMID:28240554
  Evidence for the pathway: experimental (PMID:28240554)
Member: Oxidoreductase phnG, gene phnG, UniProt A0A142C7A5, EC 1.-.-.-
  deoxyherqueinone + NADPH + O2 + H(+) => herqueinone + NADP(+) + H2O [RHEA:62668] PMID:28240554
  Cofactors: 6-hydroxy-FAD
  Evidence for the pathway: experimental (PMID:28240554)
Member: Hydroalkoxylation enzyme phnH, gene phnH, UniProt A0A1S6PUA4, EC 4.-.-.-
  2,4,7,9-tetrahydroxy-6-methyl-8-(2-methylbut-3-en-2-yl)-1-oxo-1H-phenalen-3-ol => (2'R)-atrovenetin [RHEA:62660] PMID:28240554
  Evidence for the pathway: experimental (PMID:28240554)
